tetraspanin-12
KEGG ortholog K17355
Symbol: TSPAN12

Diseases:
  Familial exudative vitreoretinopathy (H00589)

Functional classification:
  KEGG Orthology (KO) > Not Included in Pathway or Brite > Unclassified: signaling and cellular processes > Structural proteins

Genes in model organisms:
  Homo sapiens (human): TSPAN12
  Mus musculus (house mouse): Tspan12
  Rattus norvegicus (rat): Tspan12
  Danio rerio (zebrafish): tspan12

References:
  Xu D et al. Tetraspanin12 regulates ADAM10-dependent cleavage of amyloid precursor protein. FASEB J 23:3674-81 (2009) doi:10.1096/fj.09-133462
